Organism: Homo sapiens
Source: DisGeNet, disease

Members (3):
BRCA2, CHEK2, TP63

Category: Squamous Cell Neoplasms